Kinetic measurements of one enzymatic reaction
Bos taurus: 6-phosphogluconolactonase (EC 3.1.1.31), PGLS (Q2TBQ8). Source: 6-phosphogluconolactonase. Purification, properties and activities in various tissues (PMID 6852020).
  forward direction; tissue erythrocyte; rate law Michaelis-Menten; pH 7.4, 25 °C; specific enz. activity 0.0004767 mol s^-1 g^-1, kcat 14.3 s^-1, Km(6-Phospho-D-glucono-1,5-lactone) 0.00083 M, concentration(6-Phospho-D-glucono-1,5-lactone) 0.001 M
  forward direction; tissue erythrocyte; rate law Michaelis-Menten; pH 6.5, 25 °C; concentration(6-Phospho-D-glucono-1,5-lactone) 0.001 M, Km(6-Phospho-D-glucono-1,5-lactone) 0.0007 M

Reaction: H2O + 6-Phospho-D-glucono-1,5-lactone <-> 6-Phospho-D-gluconate (SABIO-RK)